# PFN1 mutation
KEGG variant 5216v1, Homo sapiens
Type: Loss of function
Gene: PFN1  profilin-1 isoform 2

Variations:
mutations; OmimVar: 176610

Networks:
Amyotrophic lateral sclerosis (nt06464)
Cytoskeleton in neurons (nt06541)

Diseases:
Amyotrophic lateral sclerosis (ALS) (H00058)

References:
Wu CH et al. Mutations in the profilin 1 gene cause familial amyotrophic lateral sclerosis. Nature 488:499-503 (2012) doi:10.1038/nature11280
